CNTFR+LIFR+IL6ST
Organism: Homo sapiens

Ligands in cell-cell communication lists:
CNTF (Ciliary neurotrophic factor): listed by CellChatDB v2, CellPhoneDB v5, ICELLNET v2; LIFR signalling; secreted signaling; KEGG: hsa04060; ligand-receptor; Cytokine: type 1; PMID 9143707
CLCF1 (Cardiotrophin-like cytokine factor 1): listed by CellChatDB v2, CellPhoneDB v5; LIFR signalling; secreted signaling; KEGG: hsa04060; ligand-receptor